Simplified cartoons illustrating the components of the cullin–RING E3 ligases (CRLs)
Plant ubiquitin-proteasome pathway and its role in gibberellin signaling. Feng Wang, et al. Cell Res. 2011 Sep;21(9):1286-1294. PMC3193469, F4

Simplified cartoons illustrating the components of the cullin–RING E3 ligases (CRLs). (A) The SCF E3 complex. (B) The CUL3-BTB E3 complex. (C) The CUL4-DDB E3 complex. (D) The APC E3 complex.

Possible Homo sapiens genes, matched automatically to the figure's text: SKP1, RBX1, CUL1, CUL3, CDC20, DDB1, CDH1, APC2, APC
